Eukaryotic HBP
A missense mutation in a patient with developmental delay affects the activity and structure of the hexosamine biosynthetic pathway enzyme AGX1. Xiping Chen, et al. FEBS Lett. 2021 Jan;595(1):110-122. PMC7839538, F1

The eukaryotic HBP. The four main enzymes of the pathway are coloured in red, and metabolites generated by the HBP are coloured in blue. Reversible and irreversible reactions are indicated with double‐ and single‐headed arrows, respectively
